RAF activation

Organism: Homo sapiens
Source: Reactome R-HSA-5673000

Parent pathway: RAF/MAP kinase cascade

Mammals have three RAF isoforms, A, B and C, that are activated downstream of RAS and stimulate the MAPK pathway. Although CRAF (also known as RAF-1) was the first identified and remains perhaps the best studied, BRAF is most similar to the RAF expressed in other organisms. Notably, MAPK (ERK) activation is more compromised in BRAF-deficient cells than in CRAF or ARAF deficient cells (Bonner et al, 1985; Mikula et al, 2001, Huser et al, 2001, Mercer et al, 2002; reviewed in Leicht et al, 2007; Matallanas et al, 2011; Cseh et al, 2014). Consistent with its important role in MAPK pathway activation, mutations in the BRAF gene, but not in those for A- or CRAF, are associated with cancer development (Davies et al, 2002; reviewed in Leicht et al, 2007). ARAF and CRAF may have arisen through gene duplication events, and may play additional roles in MAPK-independent signaling (Hindley and Kolch, 2002; Murakami and Morrison, 2001).
Despite divergences in function, all mammalian RAF proteins share three conserved regions (CRs) and each interacts with RAS and MEK proteins, although with different affinities. The N-terminal CR1 contains a RAS-binding domain (RBD) and a cysteine-rich domain (CRD) that mediate interactions with RAS and the phospholipid membrane. CR2 contains inhibitory phosphorylation sites that impact RAS binding and RAF activation, while the C-terminal CR3 contains the bi-lobed kinase domain with its activation loop, and an adjacent upstream "N-terminal acidic motif" -S(S/G)YY in C- and A-RAF,respectively, and SSDD in B-RAF - that is required for RAF activation (Tran et al, 2005; Dhillon et al, 2002; Chong et al, 2001; Cutler et al, 1998; Chong et al, 2003; reviewed in Matallanas et al, 2011).
Regulation of RAF activity involves multiple phosphorylation and dephosphorylation events, intramolecular conformational changes, homo- and heterodimerization between RAF monomers and changes to protein binding partners, including scaffolding proteins which bring pathway members together (reviewed in Matallanas et al, 2011; Cseh et al, 2014). The details of this regulation are not completely known and differ slightly from one RAF isoform to another. Briefly, in the inactive state, RAF phosphorylation on conserved serine residues in CR2 promote an interaction with 14-3-3 dimers, maintaining the kinase in a closed conformation. Upon RAS activation, these sites are dephosphorylated, allowing the RAF CRD and RBD to bind RAS and phospholipids, facilitating membrane recruitment. RAF activation requires homo- or heterodimerization, which promotes autophosphorylation in the activation loop of the receiving monomer. Of the three isoforms, only BRAF is able to initiate this allosteric activation of other RAF monomers (Hu et al, 2013; Heidorn et al, 2010; Garnett et al, 2005). This activity depends on negative charge in the N-terminal acidic region (NtA; S(S/G)YY or SSDD) adjacent to the kinase domain. In BRAF, this region carries permanent negative charge due to the presence of the two aspartate residues in place of the tyrosine residues of A- and CRAF. In addition, unique to BRAF, one of the serine residues of the NtA is constitutively phosphorylated. In A- and CRAF, residues in this region are subject to phosphorylation by activated MEK downstream of RAF activation, establishing a positive feedback loop and allowing activated A- and CRAF monomers to act as transactivators in turn (Hu et al, 2013; reviewed in Cseh et al, 2014). RAF signaling is terminated through dephosphorylation of the NtA region and phosphorylation of the residues that mediate the inhibitory interaction with 14-3-3, promoting a return to the inactive state (reviewed in Matallanas et al, 2011; Cseh et al, 2014).
PMID: 11950876, 15710605, 23993095, 11296228, 16364920, 17555829, 24937142, 11447113, 11821947, 20141835, 21779496, 12068308, 2993863, 11782426, 9689060, 11296227, 11579234, 12865432

Steps in order:

1. MARK3 phosphorylates KSR1
KSR1 (Kinase suppressor of RAS 1) was originally identified in Drosophila and C. elegans as a suppressor of activated RAS, and is one of a number of scaffolding proteins that bring RAS-RAF-MAPK members together to promote pathway activation (Therrien et al, 1995; Kornfeld et al, 1995; Sundaram et al, 1995; reviewed in Zhang et al, 2013). Consistent with its role as a scaffolding protein, KSR1 interacts with all of the kinases of the MAPK pathway. Interaction with the MEK proteins MAP2K1 and MAP2K2 is constitutive, while pathway activation promotes heterodimerization with activated RAF proteins and subsequent interaction with ERK/MAPK proteins (Rajakulendran et al, 2009; Therrien et al, 1996; McKay et al, 2009; Hu et al, 2011; Hu et al, 2013; Brennan et al, 2011; note, however, that for simplicity MAP2K/MEK proteins are not depicted as part of this reaction).
Like the RAF proteins, KSR1 is maintained in an inactive state in quiescent cells by interaction with 14-3-3 dimers; this interaction is promoted by phosphorylation of KSR1 residues S311 and S406 by the MAP/microtubule affinity-regulating kinase 3 (MARK3), which is constitutively bound to KSR1 (Muller et al, 2001).
Inputs: KSR1:MARK3 + 2 ATP
Outputs: p-S311,S406 KSR1:MARK3 + 2 ADP
Compartment: cytosol
Catalyst: KSR1:MARK3, protein serine/threonine kinase activity (EC 2.7.11.-)
Where:
  KSR1:MARK3 = complex of MARK3, KSR1
  p-S311,S406 KSR1:MARK3 = complex of MARK3, p-S311,S406 KSR1
  p-S311,S406 KSR1: with O-phospho-L-serine at 311, O-phospho-L-serine at 406
PMID: 23993095, 19727074, 8946910, 11741534, 8521513, 19541618, 21441910, 23863182, 21441104, 8521512, 8521514
Next: step 2

2. p-S311,S406 KSR1:MARK3 binds YWHAB dimer
MARK3-mediated phosphorylation of S311 and particularly S406 promotes the binding of 14-3-3 dimers, sequestering KSR1 in the cytosol in quiescent cells (Cacace et al, 1999; Muller et al, 2000; Muller et al, 2001; reviewed in Raabe and Raap, 2003). Mutation of S406 abrogates 14-3-3 binding and results in constitutive plasma membrane localization of KSR1 (Muller et al, 2001).
Inputs: p-S311,S406 KSR1:MARK3 + YWHAB dimer
Outputs: p-S311,S406 KSR1:MARK3:YWHAB dimer
Compartment: cytosol
Where:
  YWHAB dimer = complex of 2 YWHAB
  p-S311,S406 KSR1:MARK3:YWHAB dimer = complex of p-S311,S406 KSR1:MARK3, YWHAB dimer
PMID: 10891492, 11741534, 12932339, 9858547
Next: step 3

3. PP2A dephosphorylates KSR1
Upon growth factor stimulation, KSR1 is dephosphorylated at S406 by PP2A, disrupting 14-3-3 binding and promoting membrane translocation of KSR1 (Ory et al, 2003; Muller et al, 2001; reviewed in Raabe and Raap, 2003).
Inputs: p-S311,S406 KSR1:MARK3:YWHAB dimer [cytosol] + H2O [cytosol]
Outputs: p-S311 KSR1:MARK3:YWHAB dimer [plasma membrane] + Pi [cytosol]
Catalyst: PP2A [cytosol], protein serine/threonine phosphatase activity (EC 3.1.3.16)
Where:
  p-S311 KSR1:MARK3:YWHAB dimer = complex of YWHAB dimer, p-S311 KSR1:MARK3
  p-S311 KSR1:MARK3 = complex of p-S311 KSR1, MARK3
  p-S311 KSR1: with O-phospho-L-serine at 311
  PP2A = complex of PP2A regulatory subunit B56, PP2A-catalytic subunit C, PP2A-subunit A
  PP2A regulatory subunit B56 = any of PPP2R5A, PPP2R5B, PPP2R5D, PPP2R5C, PPP2R5E
  PP2A-catalytic subunit C = any of PPP2CA, PPP2CB
  PP2A-subunit A = any of PPP2R1A, PPP2R1B
PMID: 11741534, 12932339, 12932319
Next: step 4

4. YWHAB dimer dissociates from KSR1:MARK3
Dephosphorylation of KSR1 S406 by PP2A promotes the dissociation of 14-3-3 from this site, exposing both the CR1 region that is required for membrane localization of KSR1 and the MAPK-binding FxFP motif (Ory et al, 2003; Muller et al, 2001; reviewed in Raabe and Raap, 2003).
Inputs: p-S311 KSR1:MARK3:YWHAB dimer [plasma membrane]
Outputs: YWHAB dimer [cytosol] + p-S311 KSR1:MARK3 [cytosol]
PMID: 11741534, 12932339, 12932319
Next: step 10

5. Inactive RAFs bind YWHAB
In quiescent cells, RAF is maintained in a closed state in which the N-terminal regulatory region sterically blocks the catalytic region (Cutler et al, 1998; Tran et al, 2003; Terai et al, 2005; Tran et al, 2005; reviewed in Udell et al, 2011). This closed state is mediated in part by the intramolecular binding of YWHAB/14-3-3 dimers to two phosphorylated serine residues (S259 and S621 in RAF1, S214 and S582 in ARAF and S365 and S729 in BRAF) (Ory et al, 2003; Jaumot et al, 2001; Fischer et al, 2009; reviewed in Udell et al, 2011).
Inputs: YWHAB dimer + inactive RAFs
Outputs: inactive RAFs:YWHAB dimer
Compartment: cytosol
Where:
  inactive RAFs = any of p-S259,S621-RAF1, p-S214,S582 ARAF, p-S365,S446,S729 BRAF
  p-S259,S621-RAF1: with O-phospho-L-serine at 259, O-phospho-L-serine at 621
  p-S214,S582 ARAF: with O-phospho-L-serine at 214, O-phospho-L-serine at 582
  p-S365,S446,S729 BRAF: with O-phospho-L-serine at 365, O-phospho-L-serine at 446, O-phospho-L-serine at 729
  inactive RAFs:YWHAB dimer = complex of YWHAB dimer, inactive RAFs
PMID: 15710605, 11494123, 20820846, 19049963, 15711535, 12551923, 9689060, 12932319
Next: step 6, step 8
Leads on, in another pathway, to: Mutant MRAS:SHOC2:PPP1CC complexes dephosphorylate inactive RAFs (in Gain-of-function MRAS complexes activate RAF signaling); SHOC2 M173I disrupts the SHOC2:MRAS:PP1 complex (in SHOC2 M1731 mutant abolishes MRAS complex function)

6. PP2A dephosphorylates inactive RAFs
Upon growth factor stimulation, RAF1 S259 (or S365 and S214 in BRAF and ARAF respectively) is dephosphorylated by PP2A and/or PP1, abrogating one of the YWHAB/14-3-3 binding sites (Terai et al, 2005; Ory et al, 2003; Kubicek et al, 2002; Jaumot et al, 2001; Rommel et al, 1996; reviewed in Roskoski, 2010; Matallanas et al, 2011). Release of 14-3-3 binding from the N-terminal site promotes a conformational change that exposes the membrane and RAS interacting RBD and CRD and facilitates recruitment of RAF to the plasma membrane where it binds RAS:GTP (Kubicek et al, 2002; Goetz et al, 2003; Ory et al, 2003). Dephosphorylation of S259/S365/S214 may also promote dimerization of RAF monomers by replacing the intramolecular 14-3-3 binding interaction with an intermolecular one (Rushworth et al, 2006; Weber et al, 2001; Ritt et al, 2010; reviewed in Matallanas et al, 2011). Although the PP2A-mediated dephosphorylation is shown as occurring before both YWHAB displacement and recruitment of RAF to the plasma membrane, the order of and relationship between these events is not completely clear. In addition, the displacement of 14-3-3 and recruitment of RAF1 to the membrane is also promoted by a direct interaction with cell cycle protein Prohibitin (PHB; Rajalingam et al, 2005; reviewed in Rajalingam and Rudel, 2005; Chowdhury et al, 2014).
Inputs: inactive RAFs:YWHAB dimer + H2O
Outputs: Pi + dephosphorylated inactive RAFS:YWHAB dimer
Compartment: cytosol
Catalyst: PP2A, protein serine/threonine phosphatase activity (EC 3.1.3.16)
Where:
  dephosphorylated inactive RAFS:YWHAB dimer = complex of dephosphorylated inactive RAFs, YWHAB dimer
  dephosphorylated inactive RAFs = any of p-S446,S729-BRAF, p-S582 ARAF, p-S621-RAF1
  p-S446,S729-BRAF: with O-phospho-L-serine at 446, O-phospho-L-serine at 729
  p-S582 ARAF: with O-phospho-L-serine at 582
  p-S621-RAF1: with O-phospho-L-serine at 621
PMID: 11494123, 11756411, 8637718, 16508002, 12932319, 16041367, 20674547, 21779496, 16294014, 11325826, 19933846, 15711535, 24347342, 14530258
Next: step 7

7. YWHAB dimer dissociates from dephosphorylated RAF
Dephosphorylation of S259 (S365/S214) by PP2A promotes the transient dissociation of 14-3-3 dimers from this site (Ory et al, 2003; Jaumot et al, 2001; Rommel et al, 1996; reviewed in Raabe and Raap, 2003; Matallanas et al, 2011). In the case of RAF1, displacement of 14-3-3 has also been shown to be promoted by a direct interaction between RAF1 and the cell cycle protein prohibitin (PHB; Rajalingam et al, 2005; reviewed in Rajalingam and Rudel, 2005; Chowdhury et al, 2014).
Inputs: dephosphorylated inactive RAFS:YWHAB dimer
Outputs: dephosphorylated inactive RAFs + YWHAB dimer
Compartment: cytosol
PMID: 11494123, 16041367, 21779496, 16294014, 8637718, 12932339, 24347342, 12932319

8. MRAS:SHOC2:PPP1CC dephosphorylates inactive RAFs
Activation of RAF upon growth factor stimulation depends on many factors including dephosphorylation, conformational change, dimerization, membrane recruitment and protein-protein interactions, among others (reviewed in Lavoie and Therien, 2015). In the inactive state, RAF1/CRAF is phosphorylated at S259 and S621 (corresponding to S365 and S729 in BRAF, and S214 and S582 in ARAF). These sites mediate the interaction with YWHAB/14-3-3 proteins (reviewed in Matallanas et al, 2011; Lavoie and Therien, 2015). Dephosphorylation of the S259 site by PP2A and or PP1 (also known as PPP1CC) disrupts interaction with 14-3-3 proteins and promotes a conformational change that exposes the membrane and RAS interacting RBD and CRD, facilitating recruitment of RAF to the plasma membrane (Kubicek et al, 2002; Goetz et al, 2003; Ory et al, 2003). PP1-mediated dephosphorylation occurs in the context of a ternary complex consisting of SHOC2 and the RAS protein family member MRAS in its GTP bound form (Rodriguez-Viciano et al, 2006; Young et al, 2013; reviewed in Simanshu et al, 2017). Consistent with a role of this ternary complex in activating RAF signaling, mutations in SHOC2, MRAS and PP1 are associated with increased RAF pathway activity in Noonan syndrome (Cordeddu et al, 2009; Gripp et al, 2016; Higgin et al, 2017; Young et al 2018).
Although S259 dephosphorylation is shown as occurring before both YWHAB displacement and recruitment of RAF to the plasma membrane, the order of and relationship between these events is not completely clear. In addition, the displacement of 14-3-3 and recruitment of RAF1 to the membrane is also promoted by a direct interaction with cell cycle protein Prohibitin (PHB; Rajalingam et al, 2005; reviewed in Rajalingam and Rudel, 2005; Chowdhury et al, 2014).
Inputs: inactive RAFs:YWHAB dimer + H2O
Outputs: Pi + dephosphorylated inactive RAFS:YWHAB dimer
Compartment: cytosol
Catalyst: S-GCC MRAS:GTP:SHOC2:PP1 [plasma membrane], protein serine/threonine phosphatase activity (active unit: PPP1CB, PPP1CB) (EC 3.1.3.16)
Where:
  S-GCC MRAS:GTP:SHOC2:PP1 = complex of PPP1CB, PPP1CB, S-GCC MRAS:GTP, SHOC2
  PPP1CB, PPP1CB = any of PPP1CB, PPP1CC
  S-GCC MRAS:GTP = complex of GTP, S-GGC MRAS
  S-GGC MRAS: with S-geranylgeranyl-L-cysteine at 205
PMID: 28666118, 11756411, 24211266, 16630891, 28289718, 27264673, 12932319, 16041367, 21779496, 16294014, 25907612, 24347342, 19684605, 14530258

9. "Activator" RAF:YWHAB dimer binds RAS:GTP
Activation of RAS downstream of extracellular signals allows RAS:GTP to recruit BRAF to the plasma membrane, disrupting the pre-existing inactivating interaction between BRAF and the 14-3-3 protein YWHAB (Marais et al, 1997; Yamamori et al, 1995; reviewed in Cseh et al, 2014). BRAF, unique of the three mammalian RAF proteins, is constitutively phosphorylated on the conserved serine residue (446 in BRAF) in the N-terminal acidic motif (NtA). Constitutive negative charge in this region is critical for BRAF to function as an activator of other RAF molecules, allowing signal amplification (Marais et al, 1997; Mason et al, 1999; Wan et al, 2004; Garnett et al, 2005; Hu et al, 2013; reviewed in Cseh et al, 2014). RAS:GTP-bound BRAF heterodimerizes with additional RAF monomers, allowing cis-autophosphorylation in the activation loop of the second RAF protein. Once activated by BRAF in this manner, the 'receiver' kinase monomer is competent to dimerize with and transactivate other monomers in turn (Weber et al, 2001; Garnett et al, 2005; Hu et al, 2013; reviewed in Cseh et al, 2014). Intruigingly, the scaffold protein KSR1 is activated by BRAF in a manner analogous to other RAF monomers and can similarly act as a RAF activator once it is itself activated (Brennan et al, 2011; Ory et al, 2003; reviewed in Raabe and Rapp, 2003; Cseh et al, 2014).
Although this pathway shows PP2A-mediated dephosphorylation of RAF and transient displacement of 14-3-3 proteins as preceding RAS and plasma membrane binding of RAF proteins, the order and dependency of these events is not clear. Both membrane binding and 14-3-3 displacement also appear to be facilitated by an interaction between RAF and the cell cycle protein Prohibitin (PHB; Rajalingam et al, 2005; reviewed in Rajalingam and Rudel, 2005; Chowdhury et al, 2014).
Inputs: p21 RAS:GTP [plasma membrane] + 'activator' RAF:YWHAB dimer [cytosol]
Outputs: p21 RAS:GTP:'activator' RAF:YWHAB dimer [plasma membrane]
Activators (+): PHB (PHB1)(1-272) [cytosol]
Where:
  p21 RAS:GTP = complex of GTP, mature p21 RAS
  mature p21 RAS = any of S-Farn-Me-PalmS KRAS4A, S-Farn-Me PalmS NRAS, S-Farn-Me-2xPalmS HRAS, S-Farn-Me KRAS4B
  S-Farn-Me-PalmS KRAS4A: with S-farnesyl-L-cysteine methyl ester at 186, S-palmitoyl-L-cysteine at 180
  S-Farn-Me PalmS NRAS: with S-farnesyl-L-cysteine methyl ester at 186, S-palmitoyl-L-cysteine at 181
  S-Farn-Me-2xPalmS HRAS: with S-farnesyl-L-cysteine methyl ester at 186, S-palmitoyl-L-cysteine at 181, S-palmitoyl-L-cysteine at 184
  S-Farn-Me KRAS4B: with S-farnesyl-L-cysteine methyl ester at 185
  'activator' RAF:YWHAB dimer = complex of YWHAB dimer, 'activator' RAFs
  'activator' RAFs = any of p-S446,S729-BRAF, p-S299,S302,T452,T455,S582 ARAF, p-S338,Y341,T491,S494,S621 RAF1, p-S446,T599,S602,S729 BRAF, p-S311,Y602 KSR1
  p-S299,S302,T452,T455,S582 ARAF: with O-phospho-L-serine at 582, O-phospho-L-serine at 299, O4'-phospho-L-tyrosine at 302, O-phospho-L-threonine at 452, O-phospho-L-threonine at 455
  p-S338,Y341,T491,S494,S621 RAF1: with O-phospho-L-serine at 621, O4'-phospho-L-tyrosine at 341, O-phospho-L-serine at 338, O-phospho-L-threonine at 491, O-phospho-L-serine at 494
  p-S446,T599,S602,S729 BRAF: with O-phospho-L-serine at 446, O-phospho-L-serine at 729, O-phospho-L-threonine at 599, O-phospho-L-serine at 602
  p-S311,Y602 KSR1: with O-phospho-L-serine at 311, O4'-phospho-L-tyrosine at 602
  p21 RAS:GTP:'activator' RAF:YWHAB dimer = complex of p21 RAS:GTP, 'activator' RAF:YWHAB dimer
PMID: 23993095, 7744815, 15035987, 12932339, 16364920, 24937142, 12932319, 16041367, 16294014, 10205168, 21441910, 11325826, 9020159, 24347342
Follows, from another pathway: SOS1-mediated nucleotide exchange of RAS downstream of FLT3 (in FLT3 Signaling); RAS GEFs promote RAS nucleotide exchange (in RAF/MAP kinase cascade)
Next: step 10

10. RAS:GTP:'activator' RAF homo/heterodimerizes with other RAF monomers
RAF activation depends on the formation of a side-by-side asymmetric homo- or heterodimer (formed from either 2 RAF monomers or a RAF monomer and KSR1) (Weber et al, 2001; Garnett et al, 2005; Rushworth et al, 2006; Rajakulendran et al, 2009; Hu et al, 2013). Dimerization is mediated by cluster of basic residues in the kinase domain, and mutation of these critical residues abrogates RAF activation (Rajakulendran et al, 2009). Dimerization is required for the 'activator' monomer to induce an allosteric change in the 'receiver' monomer that, in conjunction with activation loop phosphorylation, activates the kinase activity of the receiver (Hu et al, 2013). BRAF, by virtue of its constitutive negative charge in the NtA region, is uniquely able to function as an activator RAF without further modification, while RAF1, ARAF and KSR1 can function as activators only after being phosphorylated in the NtA region downstream of RAF pathway activation (Hu et al, 2013; Leicht et al, 2013; reviewed in Cseh et al, 2014). Homo and heterodimerization of RAF monomers may be promoted by association with MAP3K11, which interacts with BRAF and RAF1 in vitro and in vivo and which is required for RAF activation (Chadee et al, 2004a, Chadee et al, 2004b; Chadee et al, 2006).
Inputs: dephosphorylated "receiver" RAF/KSR1 [cytosol] + p21 RAS:GTP:'activator' RAF:YWHAB dimer [plasma membrane]
Outputs: p21 RAS:GTP:homo/heterodimerized RAF complex [plasma membrane]
Activators (+): MAP3K11 [cytosol]
Inhibited by: BRAP:KSR1:MARK3 [cytosol] (active unit: BRAP)
Where:
  dephosphorylated "receiver" RAF/KSR1 = any of p-S446,S729-BRAF, p-S582 ARAF, p-S621-RAF1, p-S311 KSR1:MARK3
  p21 RAS:GTP:homo/heterodimerized RAF complex = complex of dephosphorylated "receiver" RAF/KSR1, p21 RAS:GTP:'activator' RAF:YWHAB dimer
  BRAP:KSR1:MARK3 = complex of KSR1:MARK3, BRAP
PMID: 23993095, 15258589, 19727074, 15467451, 11325826, 23360980, 16364920, 16508002, 24937142, 16537381
Next: step 11, step 12

11. Raf dimer inhibitors bind RAF heterodimers
LY3009120, TAK-580 and TAK-632 are pan-RAF inhibitors that binds to all 3 RAF isoforms as well as to RAF dimers to inhibit phosphorylation of MAP2K and MAPK proteins (Nakamura et al, 2013; Okaniwa et al, 2013; Sun et al, 2017; Peng et al, 2015; Henry et al, 2015; Vakana et al, 2017). Because they inhibit the kinase activity of RAF homo- and heterodimers, treatment with pan-RAF dimer inhibitors generates minimal paradoxical RAF activation and inhibits cellular proliferation in a number of tumor models (Peng et al, 2015; Henry et al, 2015, Vakana et al, 2017; reviewed in Karoulia et al, 2017; Agianian and Gavathiotis, 2018; ).
Inputs: RAF dimer inhibitors [cytosol] + p21 RAS:GTP:homo/heterodimerized RAF complex [plasma membrane]
Outputs: p21RAS:GTP:homo/heterodimerized RAF complex:RAF dimer inhibitors [plasma membrane]
Where:
  RAF dimer inhibitors = any of TAK-580, TAK-632, LY3009120
  TAK-580 = TAK-580 [Guide to Pharmacology:9977]
  TAK-632 = TAK-632 [Guide to Pharmacology:10387]
  LY3009120 = LY3009120 [Guide to Pharmacology:8943]
  p21RAS:GTP:homo/heterodimerized RAF complex:RAF dimer inhibitors = complex of RAF dimer inhibitors, p21 RAS:GTP:homo/heterodimerized RAF complex
PMID: 27999210, 28984291, 28082416, 26343583, 25965804, 29461827, 23906342, 24121489

12. Phosphorylation of RAF
Downstream of RAF dimerization and allosteric activation, RAF monomers and KSR1 undergo a series of activating phosphorylations in both the activation loop (AL) and, in the case of ARAF, RAF1 and KSR1, in the NtA . Phosphorylation of the activation loop residues (T491, S494 in RAF1, T452, T455 in ARAF and T599, S602 in BRAF) contributes to full kinase activity, although this may be less critical for ARAF, and RAFs in general, than for other kinases due to their regulation by 14-3-3 binding (Zhu et al, 2005; Zhang et al, 2000; Baljuls et al, 2008, reviewed in Matallanas et al, 2011; Udell et al, 2011). AL phosphorylation may occur through cis-autophosphorylation within the RAF dimer, although phosphorylation by other kinases is also possible (Hu et al, 2013; reviewed in Matallanas et al, 2011).
Phosphorylation in the RAF NtA region is required for full kinase activity, for interaction with MAP2K substrates and for the ability of activated RAF to act as an allosteric activator of other RAF monomers (Marais et al, 1995; Diaz et al, 1997; Xiang et al, 2002; Edin et al, 2005; Hu et al, 2013; Mason et al, 1999). Phosphorylation of these residues (S338 and Y441 in RAF1, S299 and Y302 in ARAF and Y602 in KSR1) may be mediated by a kinase of the SRC, JAK or PAK family kinases, by MAP2K kinases, calmodulin kinase CaMKII or through autophosphorylation by RAF itself (Marais et al, 1995; Xia et al, 1996; King et al, 1998; Sun et al, 2000; Tran et al, 2003; Tran et al, 2005; Salzano et al. 2012, Hu et al, 2013; reviewed in Matallanas et al, 2011). The phosphorylated NtA of RAF1 is also the binding site for the negative regulator PEPB1, also known as RKIP. PEBP1 binding to RAF1 prevents phosphorylation of the MAP2K substrates (Park et al, 2006; Rath et al, 2008; reviewed in Shin et al, 2009).
Inputs: p21 RAS:GTP:homo/heterodimerized RAF complex [plasma membrane] + 4 ATP [cytosol]
Outputs: 4 ADP [cytosol] + p21 RAS:GTP:activated RAF homo/heterodimer complexes [plasma membrane]
Catalyst: RAF activating kinases [cytosol], protein serine/threonine/tyrosine kinase activity (EC 2.7.12.1)
Where:
  p21 RAS:GTP:activated RAF homo/heterodimer complexes = complex of activated RAF/KSR1, p21 RAS:GTP:'activator' RAFs:YWHAB dimer
  activated RAF/KSR1 = any of p-S338,Y341,T491,S494,S621 RAF1, p-S446,T599,S602,S729 BRAF, p-S299,S302,T452,T455,S582 ARAF, p-S311,T602 KSR1:MARK3
  p-S311,T602 KSR1:MARK3 = complex of MARK3, p-S311,Y602 KSR1
  p21 RAS:GTP:'activator' RAFs:YWHAB dimer = complex of YWHAB dimer, p21 RAS:GTP, 'activator' RAFs
  RAF activating kinases = any of p-S299,S302,T452,T455,S582 ARAF, p-S338,Y341,T491,S494,S621 RAF1, p-S446,T599,S602,S729 BRAF, MyrG-p-Y419-SRC, JAK2, p-2S MAP2K homo/heterodimers, p-T286-CaMKII dodecamer:CALM1:4xCa2+
  MyrG-p-Y419-SRC: with N-myristoylglycine at 2, O4'-phospho-L-tyrosine at 419
  p-2S MAP2K homo/heterodimers = any of p-2S MAP2K1:p-2S MAPK2K2 heterodimer, p-S218,S222 MAP2K1 dimer, p-S222,S226 MAP2K2 dimer
  p-2S MAP2K1:p-2S MAPK2K2 heterodimer = complex of p-S218,S222-MAP2K1, p-S222,S226-MAP2K2
  p-S218,S222-MAP2K1: with O-phospho-L-serine at 218, O-phospho-L-serine at 222
  p-S222,S226-MAP2K2: with O-phospho-L-serine at 222, O-phospho-L-serine at 226
  p-S218,S222 MAP2K1 dimer = complex of 2 p-S218,S222-MAP2K1
  p-S222,S226 MAP2K2 dimer = complex of 2 p-S222,S226-MAP2K2
  p-T286-CaMKII dodecamer:CALM1:4xCa2+ = complex of 12 CALM1:4xCa2+, p-T286-CAMK2 dodecamer
  CALM1:4xCa2+ = complex of 4 Ca2+, CALM1
  p-T286-CAMK2 dodecamer = complex of 12 p-T286-CAMK2A,p-T287-CAMK2B,(p-T287-CAMK2D,p-T287-CAMK2G)
  p-T286-CAMK2A,p-T287-CAMK2B,(p-T287-CAMK2D,p-T287-CAMK2G) = any of p-T286-CAMK2A, p-T287-CAMK2B, p-T287-CAMK2D, p-T287-CAMK2G
  p-T286-CAMK2A: with O-phospho-L-threonine at 286
  p-T287-CAMK2B: with O-phospho-L-threonine at 287
  p-T287-CAMK2D: with O-phospho-L-threonine at 287
  p-T287-CAMK2G: with O-phospho-L-threonine at 287
PMID: 23993095, 15710605, 19158341, 17097642, 9823899, 12244094, 15899852, 11032810, 22592532, 18294816, 7542586, 9234708, 21779496, 20820846, 10205168, 16093354, 9020159, 18662992, 12551923, 8876196, 10712905
Leads on, in another pathway, to: MAP2Ks and MAPKs bind to the activated RAF complex (in MAP2K and MAPK activation)

Participating genes (34): ARAF, BRAF, BRAP, CALM1, CAMK2A, CAMK2B, CAMK2D, CAMK2G, HRAS, JAK2, KRAS, KSR1, MAP2K1, MAP2K2, MAP3K11, MARK3, MRAS, NRAS, PHB1, PPP1CB, PPP1CC, PPP2CA, PPP2CB, PPP2R1A, PPP2R1B, PPP2R5A, PPP2R5B, PPP2R5C, PPP2R5D, PPP2R5E, RAF1, SHOC2, SRC, YWHAB